Pathway figure: SHP-1 activation and modulation on ghrelin signaling to Akt
Paper: The SHP-1 protein tyrosine phosphatase negatively modulates Akt signaling in the ghrelin/GHSR1a system. Maria Lodeiro, et al. Mol Biol Cell. 2011 Nov 1;22(21):4182-4191. PMC3204078, F5
Automatic matches of the figure's words to Homo sapiens gene names (unchecked): PDK1, MLST8, MTOR, RICTOR
Automatic matches of the figure's words to Mus musculus gene names (unchecked): Src, Pdk1, Mlst8, Mtor, Rictor

Caption: Model of SHP-1 activation and modulation on ghrelin signaling to Akt. Ghrelin binding to GHS-R1a activates the generation of the second messenger PtdIns(3,4,5)P3 (PIP3) by PI3K activation through Gi/o protein–dependent signaling pathway. Akt translocates to the plasma membrane by binding to PIP3, where it is phosphorylated at Y by the membrane-bound cSrc. Activation of cSrc induced phosphorylation of SHP-1, attenuation of p85 subunit from PI3K and PDK1, and phosphorylation of Akt. SHP-1 activation regulates cSrc activity by attenuation of Y416 phosphorylation. Once the receptor is activated, a second signaling pathway is mediated by β-arrestins 1 and 2, involving the recruitment of GHS-R1a, cSrc, SHP-1, and Akt into a β-arrestin–scaffolded complex.
